Cathepsin D (gene CTSD, UniProt P07339, HMDBP02285, locus 11p15.5); also called Cathepsin D heavy chain, Cathepsin D light chain

Organism: Homo sapiens
Type: enzyme
EC: 3.4.23.5
Location: Melanosome; Lysosome
General function: Involved in aspartic-type endopeptidase activity
Specific function: Acid protease active in intracellular protein breakdown. Involved in the pathogenesis of several diseases such as breast cancer and possibly Alzheimer disease
Domains: A1_Propeptide; (PF07966), Asp (PF00026)

Associated metabolites:
Methylcysteine (PMID 17139284, 17016423, 10592235); D-Mannose (PMID 17139284, 17016423, 10592235)

Gene Ontology:
Function: aspartic-type endopeptidase activity; endopeptidase activity; peptidase activity, acting on l-amino acid peptides; peptidase activity; hydrolase activity; catalytic activity
Process: metabolic process; macromolecule metabolic process; protein metabolic process; proteolysis

References:
PMID 19159218, PMID 15489334, PMID 17081065, PMID 16335952, PMID 12643545, PMID 12754519, PMID 16263699, PMID 3927292, PMID 3588310, PMID 2069717, PMID 8262386, PMID 7935485, PMID 16670177, PMID 8467789, PMID 8393577, PMID 10716266, PMID 16685649